Variant: COLEC10 mutation
KEGG variant 10584v1, Homo sapiens
Type: Loss of function
Gene: COLEC10  collectin subfamily member 10

[Variations]
mutations; OmimVar: 607620

[Networks]
Complement cascade (nt06513)

[Diseases]
3MC syndrome (H01887)

[References]
Munye MM et al. COLEC10 is mutated in 3MC patients and regulates early craniofacial development. PLoS Genet 13:e1006679 (2017) PMID:28301481
